EC 1.1.1.183: geraniol dehydrogenase (NADP+) (BRENDA) (part 1 of 2)
Synonyms: GDH, GeDH, GEDH1, geoA, geraniol dehydrogenase, geraniol dehydrogenase-like enzyme, geraniol-DH I, geraniol-DH II, More, NADP+-dependent geraniol dehydrogenase, OaGDH, YjgB, ZoGeDH
KEGG pathways: Biosynthesis of secondary metabolites; Butanoate metabolism; Geraniol degradation; Microbial metabolism in diverse environments
MetaCyc pathways: detoxification of reactive carbonyls in chloroplasts; geraniol and geranial biosynthesis; phenylethanol biosynthesis; pyruvate fermentation to butanol I; traumatin and (Z)-3-hexen-1-yl acetate biosynthesis

Protein in Zingiber officinale: Roscoe, Tosaichi and Kogane-no-sato, fresh immature and mature; var. Tosaichi and Kogane-no-sato [Sekiwa-Iijima 2001]; studied in [Yamaguchi 2010]; A0A0E4B3N6 (A0A0E4B3N6: cv. Kintoki) [Iijima 2014]
Reaction and mechanism in Zingiber officinale: geraniol + NADP+ = geranial + NADPH + H+ (specifically acts on geraniol) [Sekiwa-Iijima 2001]
Natural substrates and products in Zingiber officinale: citronellol + NADP+ <=> citronellal + NADPH + H+ [Sekiwa-Iijima 2001]; geraniol + NADP+ -> ? (most fundamental alcohol in the biosynthesis of terpenoids) [Sekiwa-Iijima 2001]; geraniol + NADP+ <=> geranial + NADPH + H+ [Sekiwa-Iijima 2001, Iijima 2014]; nerol + NADP+ <=> neral + NADPH + H+ [Sekiwa-Iijima 2001]; geraniol + NADP+ -> geranial + NADPH + H+ (100% activity) [Iijima 2014]; feeding exeriments with cell culture: the incorporated geraniol and geranyl acetate are transformed and detected (by GC-MS) as geranial, geraniol, geranyl acetate and citronellol, while nerol and neral are hardly detected [Iijima 2014]; nerol + NADP+ <=> neral + NADPH + H+ (enzyme GeDH shows equal preference for geraniol and nerol) [Iijima 2014]
Substrates and products in Zingiber officinale: 2-heptanol + NADP+ <=> 2-heptanone + NADPH + H+ [Sekiwa-Iijima 2001]; 2-heptonol + NADP+ -> 2-heptanone + NADPH [Sekiwa-Iijima 2001]; citronellol + NADP+ -> citronellal + NADPH [Sekiwa-Iijima 2001]; geraniol + NADP+ -> geranial + NADPH [Sekiwa-Iijima 2001]; heptanol + NADP+ -> heptanal + NADPH [Sekiwa-Iijima 2001]; no activity with borneol, menthol, benzyl alcohol and ethanol. Geraniol, nerol and citronellol are structurally similar acyclic monoterpene alcohols [Sekiwa-Iijima 2001]; the enzyme shows no activity with borneol, menthol, benzyl alcohol, and ethanol [Sekiwa-Iijima 2001]; nerol + NADP+ -> neral + geranial + NADPH + H+ [Sekiwa-Iijima 2001]; 1-butanol + NADP+ -> butanal + NADPH + H+ (5.4% activity compared to geraniol) [Iijima 2014]; 3,7-dimethyloctanol + NADP+ -> 3,7-dimethyloctanal + NADPH + H+ (11.5% activity compared to geraniol) [Iijima 2014]; 3-methyl-2-buten-1-ol + NADP+ -> 3-methyl-2-buten-1-al + NADPH + H+ (22.9% activity compared to geraniol) [Iijima 2014]; 3-methyl-2-buten-1-ol + NADP+ -> 3-methyl-2-butenal + NADPH + H+ (22.9% activity compared to geraniol) [Iijima 2014]; 3-methyl-3-buten-1-ol + NADP+ -> 3-methyl-3-buten-1-al + NADPH + H+ (6.9% activity compared to geraniol) [Iijima 2014]; 3-methyl-3-buten-1-ol + NADP+ -> 3-methyl-3-butenal + NADPH + H+ (6.9% activity compared to geraniol) [Iijima 2014]; 3-phenylpropanol + NADP+ -> 3-phenylpropanal + NADPH + H+ (16.2% activity compared to geraniol) [Iijima 2014]; cinnamyl alcohol + NADP+ -> cinnamaldehyde + NADPH + H+ (31.6% activity compared to geraniol) [Iijima 2014]; cinnamyl alcohol + NADP+ -> cinnamyl aldehyde + NADPH + H+ (31.6% activity compared to geraniol) [Iijima 2014]; cis-3-hexenol + NADP+ -> cis-3-hexenal + NADPH + H+ (11.9% activity compared to geraniol) [Iijima 2014]; citronellol + NADP+ -> citronellal + NADPH + H+ (16.4% activity compared to geraniol) [Iijima 2014]; geraniol + NADP+ <=> geranial + NADPH + H+ (enzyme GeDH shows equal preference for geraniol and nerol) [Iijima 2014]; hexanol + NADP+ -> hexanal + NADPH + H+ (24.1% activity compared to geraniol) [Iijima 2014]; no activity with NAD+ [Iijima 2014]; the recombinant ZoGeDH catalyzes the NADP+-dependent oxidation from geraniol to citral, a mixture of geranial and neral, but the neral content in vivo is very low. Its substrate specificity is the highest for geraniol and nerol, while that for cinnamyl alcohol is 32% of the activity observed for geraniol [Iijima 2014]; n-butanol + NADP+ -> butanal + NADPH + H+ (5.4% activity compared to geraniol) [Iijima 2014]
Substrates and products in Zingiber officinale: nerol + NADP+ <=> neral + NADPH + H+ (98.3% activity compared to geraniol) [Iijima 2014]; phenylethylalcohol + NADP+ -> phenylethylaldehyde + NADPH + H+ (9.9% activity compared to geraniol) [Iijima 2014]; trans-2-hexenol + NADP+ -> trans-2-hexenal + NADPH + H+ (26.6% activity compared to geraniol) [Iijima 2014]
Cofactors in Zingiber officinale: NAD+ is ineffective [Sekiwa-Iijima 2001]; no activity with NAD+ [Sekiwa-Iijima 2001]; NADP+ [Sekiwa-Iijima 2001, Iijima 2014]; no activity is observed when NAD+ is substituted for NADP+ [Iijima 2014]; NADPH [Iijima 2014]
Metals and ions in Zingiber officinale: Zn2+ (contains zinc) [Iijima 2014]
KM in Zingiber officinale: 0.0609 mM for geraniol (at pH 9.5 and 25°C) [Iijima 2014]; 0.0609 mM for geraniol (pH 9.5, 25°C, recombinant enzyme) [Iijima 2014]; 0.0926 mM for nerol (at pH 9.5 and 25°C) [Iijima 2014]; 0.0926 mM for nerol (pH 9.5, 25°C, recombinant enzyme) [Iijima 2014]; 0.1424 mM for NADP+ (at pH 9.5 and 25°C) [Iijima 2014]; 0.1424 mM for NADP+ (pH 9.5, 25°C, recombinant enzyme) [Iijima 2014]
kcat in Zingiber officinale: 4.6 s-1 for nerol (at pH 9.5 and 25°C) [Iijima 2014]; 4.6 s-1 for nerol (pH 9.5, 25°C, recombinant enzyme) [Iijima 2014]; 5 s-1 for NADP+ (at pH 9.5 and 25°C) [Iijima 2014]; 5 s-1 for NADP+ (pH 9.5, 25°C, recombinant enzyme) [Iijima 2014]; 5.4 s-1 for geraniol (at pH 9.5 and 25°C) [Iijima 2014]; 5.4 s-1 for geraniol (pH 9.5, 25°C, recombinant enzyme) [Iijima 2014]
kcat/KM in Zingiber officinale: 35 mM-1 s-1 for NADP+ (at pH 9.5 and 25°C) [Iijima 2014]; 35 mM-1 s-1 for NADP+ (pH 9.5, 25°C, recombinant enzyme) [Iijima 2014]; 50 mM-1 s-1 for nerol (at pH 9.5 and 25°C) [Iijima 2014]; 50 mM-1 s-1 for nerol (pH 9.5, 25°C, recombinant enzyme) [Iijima 2014]; 89 mM-1 s-1 for geraniol (at pH 9.5 and 25°C) [Iijima 2014]; 89 mM-1 s-1 for geraniol (pH 9.5, 25°C, recombinant enzyme) [Iijima 2014]
Specific activity in Zingiber officinale: nerol shows 52.9% of the activity with geraniol, citronellol about 20.6%, 2-heptanol 10.3% and heptanol only 7.4% [Sekiwa-Iijima 2001]
Function in Zingiber officinale: evolution (phylogenic analysis of ZoGeDH results in its categorization into the cinnamyl alcohol dehydrogenase (CAD) group, along with the previously reported GeDHs of sweet basil (Ocimum basilicum) and wild perilla (P. setoyensis, P. citriodora, and P. frutescens)) [Iijima 2014]; metabolism (treatment of plants with D2-geraniol accelerates the synthesis of D1-geraniol and D1-geranial. D1-geranial comprises 33.7% of the endogenous geranial content. Other than geraniol, citronellol is also detected as a mixture of D2- and D1-labeled compounds. On the other hand, nerol and neral, cis-isomers of geraniol and nerol, respectively, are hardly detected in either the control or treated plants. These results indicate that geraniol and geranyl acetate are possible precursors for the formation of geranial and citronellol. Proposed biotransformation of geraniol-related compounds in ginger rhizomes, overview) [Iijima 2014]
Source tissue in Zingiber officinale: change in GeDH activity according to the degree of maturity and storage time of ginger of the two varieties, overview [Sekiwa-Iijima 2001]; rhizome [Sekiwa-Iijima 2001, Iijima 2014]; leaf [Iijima 2014]; expression levels of ZoGeDH in various ginger plant tissues are in accordance with the accumulation of geranial, except in old rhizome [Iijima 2014]; rhizome (young rhizomes) [Iijima 2014]; stem [Iijima 2014]
Subunits in Zingiber officinale: x * 39590, sequence calculation [Iijima 2014]
Molecular weight in Zingiber officinale: 39590 Da [Iijima 2014]
pH optimum in Zingiber officinale: 6 (reduction reaction) [Sekiwa-Iijima 2001]; 9 [Sekiwa-Iijima 2001]; 9 (oxidation reaction) [Sekiwa-Iijima 2001]; 9.5 [Iijima 2014]
pH range in Zingiber officinale: 7-12 (below 7 loss of activity) [Sekiwa-Iijima 2001]; 8-12 (activity range, profile overview) [Sekiwa-Iijima 2001]; 8-10 (68% of maximal activity is maintained at a pH range of pH 8.0-10.0) [Iijima 2014]; 8-10 (68% of the optimum activity is maintained at a pH range of 8.0-10.0) [Iijima 2014]
Temperature optimum in Zingiber officinale: 25 °C (assay at) [Sekiwa-Iijima 2001, Iijima 2014]
pI in Zingiber officinale: 6.79 (sequence calculation) [Iijima 2014]
pH stability in Zingiber officinale: 7-12 (below pH 7 loss of activity) [Sekiwa-Iijima 2001]; 8-9 (the enzyme activity in acetone extract is very stable at more than pH 8.0 and maximally at pH 9.0) [Sekiwa-Iijima 2001]
Cloning in Zingiber officinale: expressed in Escherichia coli BL21(DE3) cells [Iijima 2014]; gene ZoGeDH, DNA and amino acid sequence determination and analysis, sequence comparisons and phylogenetic analysis, reverse transcription real-time RT-PCR enzyme expression analysis [Iijima 2014]
Application in Zingiber officinale: nutrition (high hydrostatic pressure treatment of grated ginger results in more than 95% inactivation of geraniol dehydrogenase. Heat treatment of 10 min at 100°C inactivates geraniol dehydrogenase to 43% residual activity. In storage, untreated and heat-treated ginger shows reduction of geranial, neral, and citronellal while pressure-treated ginger does not. In the pressure-treated sample, terpene aldehydes almost disappear without the formation of the corresponding alcohols) [Yamaguchi 2010]
Names used in Zingiber officinale: GeDH [Sekiwa-Iijima 2001, Iijima 2014]; geraniol dehydrogenase [Sekiwa-Iijima 2001]; ZoGeDH [Iijima 2014]

Protein in Persicaria minor: studied in [Hassan 2012]
Substrates and products in Persicaria minor: beta-citronellol + NADP+ -> ? (compared to geraniol, isoform geraniol-DH I shows 72% activity and isoform geraniol-DH II shows 63% activity with this substrate) [Hassan 2012]; borneol + NADP+ -> ? (compared to geraniol, isoform geraniol-DH I shows 52% activity and isoform geraniol-DH II shows 29% activity with this substrate) [Hassan 2012]; carveol + NADP+ -> ? (compared to geraniol, isoform geraniol-DH I shows 44% activity with this substrate) [Hassan 2012]; cinnamyl alcohol + NADP+ -> ? (compared to geraniol, isoform geraniol-DH I shows 60% activity and isoform geraniol-DH II shows 50% activity with this substrate) [Hassan 2012]; geraniol + NADP+ -> geranial + NADPH + H+ (100% activity) [Hassan 2012]; linalool + NADP+ -> ? (compared to geraniol, isoform geraniol-DH I shows 42% activity and isoform geraniol-DH II shows 92% activity with this substrate) [Hassan 2012]; tetrahydrogeraniol, tetrahydrolinalool, menthol, benzyl alcohol, and farnesol are no substrates for both isoforms. Isoform geraniol-DH II does not react with 3,7-dihydrolinalool, and isoform geraniol-DH I does not react with carveol [Hassan 2012]; nerol + NADP+ -> ? (compared to geraniol, isoform geraniol-DH I shows 64% activity and isoform geraniol-DH II shows 50% activity with this substrate) [Hassan 2012]; p-cumic alcohol + NADP+ -> ? (compared to geraniol, isoform geraniol-DH I shows 56% activity and isoform geraniol-DH II shows 46% activity with this substrate) [Hassan 2012]
Activators (+) in Persicaria minor: adding sodium metabisulfite, ascorbic acid, dithiothreitol, and EDTA to the extraction buffer and using Tris-HCl (pH 7.5) or potassium phosphate (pH 7.5) fails to enhance enzyme activity [Hassan 2012]
Inhibitors (-) in Persicaria minor: 2,2'-dipyridyl (isoform geraniol-DH I shows 72% residual activity and geraniol-DH II shows 75% residual activity at 1 mM) [Hassan 2012]; cyanide (isoforms geraniol-DH I and geraniol-DH II are completely inhibited at 1 mM) [Hassan 2012]; iodoacetamide (isoforms geraniol-DH I and geraniol-DH II are completely inhibited at 1 mM) [Hassan 2012]; MgCl2 (isoform geraniol-DH I shows 61% residual activity and geraniol-DH II shows 45% residual activity at 5 mM) [Hassan 2012]; Sodium azide (isoform geraniol-DH I shows 61% residual activity and geraniol-DH II shows 90% residual activity at 1 mM) [Hassan 2012]
KM in Persicaria minor: 0.021 mM for NADP+ (isoform geraniol-DH I, in 100 mM glycine-NaOH, pH 9.5, at 37°C) [Hassan 2012]; 0.0588 mM for NADP+ (isoform geraniol-DH II, in 100 mM glycine-NaOH, pH 9.5, at 37°C) [Hassan 2012]; 0.185 mM for geraniol (isoform geraniol-DH II, in 100 mM glycine-NaOH, pH 9.5, at 37°C) [Hassan 2012]; 0.4 mM for geraniol (isoform geraniol-DH I, in 100 mM glycine-NaOH, pH 9.5, at 37°C) [Hassan 2012]; 0.435 mM for cinnamyl alcohol (isoform geraniol-DH I, in 100 mM glycine-NaOH, pH 9.5, at 37°C) [Hassan 2012]; 0.556 mM for cinnamyl alcohol (isoform geraniol-DH II, in 100 mM glycine-NaOH, pH 9.5, at 37°C) [Hassan 2012]; 0.714 mM for nerol (isoform geraniol-DH II, in 100 mM glycine-NaOH, pH 9.5, at 37°C) [Hassan 2012]; 0.741 mM for linalool (isoform geraniol-DH II, in 100 mM glycine-NaOH, pH 9.5, at 37°C) [Hassan 2012]; 1.212 mM for nerol (isoform geraniol-DH I, in 100 mM glycine-NaOH, pH 9.5, at 37°C) [Hassan 2012]; 1.333 mM for linalool (isoform geraniol-DH I, in 100 mM glycine-NaOH, pH 9.5, at 37°C) [Hassan 2012]; 2.222 mM for 3,7-dimethyloct-6-en-1-ol (isoform geraniol-DH II, in 100 mM glycine-NaOH, pH 9.5, at 37°C) [Hassan 2012]; 10 mM for 3,7-dimethyloct-6-en-1-ol (isoform geraniol-DH I, in 100 mM glycine-NaOH, pH 9.5, at 37°C) [Hassan 2012]
Specific activity in Persicaria minor: 0.002 µmol/min/mg (cell free extract, in 100 mM glycine-NaOH, pH 9.5, at 37°C) [Hassan 2012]; 0.175 µmol/min/mg (isoform geraniol-DH I, after 116.7fold purification, in 100 mM glycine-NaOH, pH 9.5, at 37°C) [Hassan 2012]; 0.261 µmol/min/mg (isoform geraniol-DH II, after 173.8fold purification, in 100 mM glycine-NaOH, pH 9.5, at 37°C) [Hassan 2012]
Source tissue in Persicaria minor: leaf [Hassan 2012]
Subunits in Persicaria minor: heterodimer (1 * 56000 + 1 * 60000, isoform geraniol-DH II, SDS-PAGE) [Hassan 2012]; heterodimer (1 * 58000 + 1 * 62000, isoform geraniol-DH I, SDS-PAGE) [Hassan 2012]
Molecular weight in Persicaria minor: 56000 Da (1 * 56000 + 1 * 60000, isoform geraniol-DH II, SDS-PAGE) [Hassan 2012]; 58000 Da (1 * 58000 + 1 * 62000, isoform geraniol-DH I, SDS-PAGE) [Hassan 2012]; 60000 Da (1 * 56000 + 1 * 60000, isoform geraniol-DH II, SDS-PAGE) [Hassan 2012]; 62000 Da (1 * 58000 + 1 * 62000, isoform geraniol-DH I, SDS-PAGE) [Hassan 2012]; 100000 Da (isoform geraniol-DH I, gel filtration) [Hassan 2012]; 120000 Da (isoform geraniol-DH II, gel filtration) [Hassan 2012]
pH optimum in Persicaria minor: 9 (isoform geraniol-DH I) [Hassan 2012]; 9.5 (isoform geraniol-DH II) [Hassan 2012]
pH range in Persicaria minor: 6-10 (isoforms geraniol-DH I and geraniol-DH II show less than 40% activity below pH 6.5. Isoform geraniol-DH II shows no activity at pH 10.0, while isoform geraniol-DH I shows about 50% activity. Both isoforms are inactive at pH 6.0 and below) [Hassan 2012]
Temperature optimum in Persicaria minor: 40 °C (isoforms geraniol-DH I and geraniol-DH II) [Hassan 2012]
pI in Persicaria minor: 3.5 (isoform geraniol-DH II, isoelectric focusing) [Hassan 2012]; 8.8 (isoform geraniol-DH I, isoelectric focusing) [Hassan 2012]
Thermal stability in Persicaria minor: 30-70 °C (rapid inactiviation of isoform geraniol-DH I occurs from 30-60°C with 60% activity at 40°C and 40% residual activity at 60°C. At 70°C the isoform shows less than 20% residual activity. Isoform geraniol-DH II retains over 80% activity after 10 min at 40°C, while from 30-50°C the activity decreases slightly and is lost at temperatures above 50°C) [Hassan 2012]
Purification in Persicaria minor: DEAE Toyopearl 650M column chromatography, phenyl Toyopearl 650 M column chromatography, and AF-Red Toyopearl 650ML column chromatography [Hassan 2012]
Names used in Persicaria minor: geraniol-DH I (isoform) [Hassan 2012]; geraniol-DH II (isoform) [Hassan 2012]; NADP+-dependent geraniol dehydrogenase [Hassan 2012]

Protein in Citrus sp.: orange [Potty 1970]
Natural substrates and products in Citrus sp.: geraniol + NADP+ -> ? (key intermediate in terpenoid biosynthesis) [Potty 1970]
Substrates and products in Citrus sp.: citronellol + NADP+ -> citronellal + NADPH [Potty 1970]; farnesol + NADP+ -> farnesal + NADPH [Potty 1970]; geraniol + NADP+ <=> geranial + NADPH [Potty 1970]; nerol, farnesol and citronellol are oxidized at slower rates [Potty 1970]; nerol + NADP+ -> neral + NADPH + H+ [Potty 1970]
Cofactors in Citrus sp.: NAD+ is ineffective [Potty 1970]; NADP+ [Potty 1970]; NADPH [Potty 1970]
Metals and ions in Citrus sp.: Zn2+ (suggested to be part of the enzyme) [Potty 1970]
Activators (+) in Citrus sp.: 2-mercaptoethanol (protects enzyme from inhibition) [Potty 1970]
Inhibitors (-) in Citrus sp.: (+)-limonene (100% inhibition at 0.488 mM) [Potty 1970]; 8-hydroxyquinoline (50% decrease at 0.67 mM) [Potty 1970]; alpha,alpha'-dipyridyl (50% inhibition at 25 mM) [Potty 1970]; alpha-terpineol (about 55% inhibition at 0.56 mM) [Potty 1970]; EDTA (50% inhibition at 67.7 mM) [Potty 1970]; iodoacetamide [Potty 1970]; linalool (about 55% inhibition at 1.12 mM) [Potty 1970]; o-phenanthroline (50% inhibition at 16.7 mM) [Potty 1970]; oxidized glutathione (reaction completely stopped at 3.333 mM) [Potty 1970]; Sodium azide (50% inhibition at 83 mM) [Potty 1970]; Zn2+ (50% inhibition 1.67 mM) [Potty 1970]
KM in Citrus sp.: 0.0465 mM for geraniol (pH 9.0) [Potty 1970]; 0.0833 mM for geraniol (pH 7.0) [Potty 1970]; 0.454 mM for NADP+ (pH 9.0) [Potty 1970]; 0.83 mM for NADP+ (pH 7.0) [Potty 1970]
Specific activity in Citrus sp.: nerol shows 60% of the rate with geraniol, farnesol about 11% and citronellol 8% [Potty 1970]; 0.203 µmol/min/mg [Potty 1970]
Source tissue in Citrus sp.: fruit [Potty 1970]
Molecular weight in Citrus sp.: 92000 Da (estimation, gel filtration) [Potty 1970]
pH optimum in Citrus sp.: 6.5 (geranial reduction) [Potty 1970]; 9 (geraniol oxidation) [Potty 1970]
pH range in Citrus sp.: 5-10 (below 5 complete and irreversible inactivation after 5 min) [Potty 1970]
pH stability in Citrus sp.: 5-10 (below pH 5 complete and irreversible inactivation after 5 min) [Potty 1970]
Storage in Citrus sp.: -19°C, dialyzed, rapid loss of activity [Potty 1970]; -96°C, undialyzed ammonium sulfate fraction, 6 months, quite active [Potty 1970]
Purification in Citrus sp.: partially, ammonium sulfate fractionation, gel filtration, anion exchange chromatography [Potty 1970]

Protein in Ocimum basilicum: GEDH1 (Q2KNL6) (GEDH1; cv. Sweet Dani, gene GEDH1) [Iijima 2006]
Natural substrates and products in Ocimum basilicum: geraniol + NADP+ => geranial + NADPH (the back reaction is catalyzed by CAD1, the cinnamyl alcohol dehydrogenase in vivo, the geraniol,/nerol pathway involves sveral dehydrogenases, overview) [Iijima 2006]; nerol + NADP+ <=> neral + NADPH + H+ [Iijima 2006]
Substrates and products in Ocimum basilicum: 3-methyl-2-buten-1-ol + NADP+ -> 3-methyl-2-butenal + NADPH (22.7% of the activity with geraniol) [Iijima 2006]; 3-methyl-3-buten-1-ol + NADP+ -> 3-methyl-3-butenal + NADPH (6.5% of the activity with geraniol) [Iijima 2006]; benzylalcohol + NADP+ -> benzaldehyde + NADPH (5.5% of the activity with geraniol) [Iijima 2006]; cinnamyl alcohol + NADP+ -> cinnamyl aldehyde + NADPH (53.0% of the activity with geraniol) [Iijima 2006]; cis-3-hexenol + NADP+ -> cis-3-hexenal + NADPH (13.3% of the activity with geraniol) [Iijima 2006]; citronellol + NADP+ <=> citronellal + NADPH (16.6% of the activity with geraniol) [Iijima 2006]; geraniol + NADP+ -> geranial + NADPH (the back reaction is catalyzed by CAD1, the cinnamyl alcohol dehydrogenase in vivo) [Iijima 2006]; hexanol + NADP+ -> hexanal + NADPH (31.6% of the activity with geraniol) [Iijima 2006]; no activity with coniferyl alcohol, menthol, carveol, dihydrocarveol, 3,7-dimethyl-octanol, ethanol, butanol, and isobutanol [Iijima 2006]; nerol + NADP+ <=> neral + NADPH + H+ (101% of the activity with geraniol) [Iijima 2006]; phenylethanol + NADP+ -> phenylethanal + NADPH (10.2% of the activity with geraniol) [Iijima 2006]; phenylpropanol + NADP+ -> phenylpropanal + NADPH (22.1% of the activity with geraniol) [Iijima 2006]
Cofactors in Ocimum basilicum: NADP+ [Iijima 2006]; NADPH [Iijima 2006]
Metals and ions in Ocimum basilicum: the enzyme is not affected by Na+, K+, NH4+, Ca2+, and Mg2+ [Iijima 2006]
Inhibitors (-) in Ocimum basilicum: Zn2+ (66% inhibition at 5 mM) [Iijima 2006]
KM in Ocimum basilicum: 0.03 mM for geraniol (pH 9.5) [Iijima 2006]; 0.037 mM for nerol (pH 9.5) [Iijima 2006]
Source tissue in Ocimum basilicum: leaf (highest activity in young leaves decreasing to 60% in older leaves) [Iijima 2006]
pH optimum in Ocimum basilicum: 9.5 [Iijima 2006]
pH range in Ocimum basilicum: 8.5-10 (over 72% of maximal activity at pH 8.5 and pH 10.0) [Iijima 2006]
Cloning in Ocimum basilicum: GEDH1, phylogenetic tree and analysis, sequence comparison, expression in Escherichia coli [Iijima 2006]
Purification in Ocimum basilicum: recombinant GEDH1 from Escherichia coli by anion exchange chromatography [Iijima 2006]
Names used in Ocimum basilicum: GEDH1 [Iijima 2006]

Protein in Cymbopogon flexuosus: Stapf., lemongrass [Sangwan 1993, Singh 1990]
Substrates and products in Cymbopogon flexuosus: geraniol + NADP+ <=> geranial + NADPH [Sangwan 1993]; geraniol + NADP+ -> geranial + NADPH [Singh 1990]
Cofactors in Cymbopogon flexuosus: NADP+ [Sangwan 1993, Singh 1990]; NADPH [Sangwan 1993]
Inhibitors (-) in Cymbopogon flexuosus: imidazole and pyrazole, no effect [Sangwan 1993]; N-bromosuccinimide [Sangwan 1993]; SH-group-directed reagents [Sangwan 1993]
KM in Cymbopogon flexuosus: 0.1 mM for geranial [Sangwan 1993]; 0.12 mM for geraniol [Sangwan 1993]; 8.8 mM for NADPH [Sangwan 1993]; 19.2 mM for NADP+ [Sangwan 1993]
Specific activity in Cymbopogon flexuosus: 79.22 +/-2.76 nkat per 20 days old leaf [Singh 1990]
Source tissue in Cymbopogon flexuosus: leaf [Sangwan 1993]; leaf (young, rapidly expanding) [Singh 1990]
Molecular weight in Cymbopogon flexuosus: 84000 Da [Sangwan 1993]
pH optimum in Cymbopogon flexuosus: 8 (both directions) [Sangwan 1993]; 8 (assay at) [Singh 1990]
Temperature optimum in Cymbopogon flexuosus: 25 °C (assay at) [Singh 1990]
Purification in Cymbopogon flexuosus: ammonium sulfate and 2-propanol fractionation [Sangwan 1993]

Protein in Perilla frutescens var. hirtella: K9RZL7, K9S0X0 (K9RZL7: C type; K9S0X0: SF type) [Sato-Masumoto 2014]
Natural substrates and products in Perilla frutescens var. hirtella: geraniol + NADP+ -> geranial + NADPH + H+ [Sato-Masumoto 2014]; geraniol + NADP+ <=> geranial + NADPH + H+ [Sato-Masumoto 2014]; the overall reaction from geranyl diphosphate to citral is performed in vitro using geraniol synthase and GeDH from Perilla to form a large proportion of citral and relatively little geraniol as reaction products [Sato-Masumoto 2014]
Substrates and products in Perilla frutescens var. hirtella: geranial + NADPH + H+ <=> geraniol + NADP+ [Sato-Masumoto 2014]; geranial + NADPH + H+ <=> nerol + NADP+ (product: PcGeDH can reduce citral to geraniol and nerol when NADPH is added as cofactor, but not when NADP+ is the cofactor. PcGeDH can catalyze either oxidation or reduction. Oil component identification by gas mass spectrometry) [Sato-Masumoto 2014]; the overall reaction from geranyl diphosphate to citral is performed in vitro using geraniol synthase and GeDH from Perilla to form a large proportion of citral and relatively little geraniol as reaction products. Oil component identification by gas mass spectrometry [Sato-Masumoto 2014]
Cofactors in Perilla frutescens var. hirtella: NADP+ [Sato-Masumoto 2014]
Function in Perilla frutescens var. hirtella: evolution (GeDH gene expression in C-, PA-, PK-, and PP-type Perilla) [Sato-Masumoto 2014]; metabolism (the enzyme geraniol dehydrogenase is involved in the biosynthetic pathway from geranyl diphosphate to citral, the main compound of citral-type perilla essential oil) [Sato-Masumoto 2014]; metabolism (the enzyme geraniol dehydrogenase is involved in the biosynthetic pathway from geranyl diphosphate to citral, the main compound of citral-type perilla essential oil. Geranial is formed from geraniol by enzymatic reaction of Perilla aldo-keto reductase or Perilla GeDH) [Sato-Masumoto 2014]; physiological function (two types of alcohol dehydrogenases, an aldo-keto reductase (AKR) and a geraniol dehydrogenase (GeDH), are thought to participate in the biosynthesis of perilla essential oil components, such as citral and perillaldehyde) [Sato-Masumoto 2014]
Source tissue in Perilla frutescens var. hirtella: leaf [Sato-Masumoto 2014]
pH optimum in Perilla frutescens var. hirtella: 7 (assay at) [Sato-Masumoto 2014]
Temperature optimum in Perilla frutescens var. hirtella: 30 °C (assay at) [Sato-Masumoto 2014]
Cloning in Perilla frutescens var. hirtella: DNA and amino acid sequence determination, comparison, and analysis, semi-quantitative RT-PCR enzyme expression analysis [Sato-Masumoto 2014]; DNA and amino acid sequence determination, comparison, and analysis, semi-quantitative RT-PCR enzyme expression analysis, recombinant expression of His-tagged enzyme in Escherichia coli strain BL21(DE3)pLysS [Sato-Masumoto 2014]
Purification in Perilla frutescens var. hirtella: recombinant His-tagged enzyme from Escherichia coli strain BL21(DE3)pLysS [Sato-Masumoto 2014]
Names used in Perilla frutescens var. hirtella: GeDH [Sato-Masumoto 2014]

Protein in Carpoglyphus lactis: gedh (B2NI94) (astigmatid mite) [Noge 2008]
Natural substrates and products in Carpoglyphus lactis: geraniol + NAD+ -> geranial + NADH + H+ (the enzyme plays an important role in the biosynthesis of neral, an alarm pheromone) [Noge 2008]
Substrates and products in Carpoglyphus lactis: E,E-farnesol + NAD+ -> ? [Noge 2008]; geraniol + NAD+ -> geranial + NADH + H+ (stereospecific reaction, no activity with nerol) [Noge 2008]; substrate specificity, poor activity with citronellol, 3-methyl-2-buten-1-ol, 1-octanol, 1-butanol, 2-buten-1-ol, and ethanol, overview [Noge 2008]
Cofactors in Carpoglyphus lactis: NAD+ (specific for, no activity with NADP+) [Noge 2008]
KM in Carpoglyphus lactis: 0.051 mM for geraniol (pH 9.0, 25°C) [Noge 2008]; 0.0596 mM for NAD+ (pH 9.0, 25°C) [Noge 2008]
Specific activity in Carpoglyphus lactis: 31 µmol/min/mg (purified enzyme) [Noge 2008]
Subunits in Carpoglyphus lactis: x * 42800, SDS-PAGE [Noge 2008]
Molecular weight in Carpoglyphus lactis: 42800 Da (x * 42800, SDS-PAGE) [Noge 2008]
pH optimum in Carpoglyphus lactis: 9 [Noge 2008]
Temperature optimum in Carpoglyphus lactis: 25 °C [Noge 2008]
Temperature range in Carpoglyphus lactis: 60 °C (temprature profile, overview) [Noge 2008]
Cloning in Carpoglyphus lactis: DNA and amino acid sequence determination and analysis, phylogenetic analysis [Noge 2008]
Purification in Carpoglyphus lactis: native enzyme 1879fold to homogeneity by ammonium sulfate fractionation, followed by hydrophobic interactin and adsorption chromatography, anion exchange chromatography, and gel filtration in seven purification steps, overview [Noge 2008]
Names used in Carpoglyphus lactis: GeDH [Noge 2008]; the enzyme is a member of the medium-chain dehydrogenase/reductase family [Noge 2008]

Protein in Escherichia coli: ahr (P27250) [Zhou 2014]
Natural substrates and products in Escherichia coli: geraniol + NADP+ <=> geranial + NADPH + H+ [Zhou 2014]; geraniol, geranial, neral and nerol formations are sequentially observed during cell culture [Zhou 2014]; nerol + NADP+ <=> neral + NADPH + H+ [Zhou 2014]
Cofactors in Escherichia coli: NADP+ [Zhou 2014]; NADPH [Zhou 2014]
Function in Escherichia coli: malfunction (in the enzyme-deficient MGDELTAyjgB strain, conversion of geraniol to other geranoids is significantly reduced to 11%. Similar patterns are observed when feeding nerol and citral. In the MGDELTAyjgB strain, conversion of fed nerol to other geranoids is reduced from 12% to 4%, and conversion of neral and geranial to other geranoids during the citral feeding experiment is also reduced by almost 50% in both cases) [Zhou 2014]; metabolism (YjgB is the major enzyme responsible for the endogenous formation of geranoids during geraniol production in Escherichia coli) [Zhou 2014]
Variants in Escherichia coli: the overexpressing DHyjgB strain converts 33% of fed geraniol into other geranoids, which is much higher than the rate of the control strain with 7% [Zhou 2014]
Cloning in Escherichia coli: gene GDH, functional recombinant expression in Escherichia coli strain MG-1655 [Zhou 2014]
Names used in Escherichia coli: geraniol dehydrogenase-like enzyme [Zhou 2014]; cf. EC 1.1.1.2 [Zhou 2014]; YjgB [Zhou 2014]

Protein in Perilla frutescens: K9S1J6 (K9S1J6: PA type) [Sato-Masumoto 2014]
Natural substrates and products in Perilla frutescens: geraniol + NADP+ -> geranial + NADPH + H+ [Sato-Masumoto 2014]; the overall reaction from geranyl diphosphate to citral is performed in vitro using geraniol synthase and GeDH from Perilla to form a large proportion of citral and relatively little geraniol as reaction products. Oil component identification by gas mass spectrometry [Sato-Masumoto 2014]
Cofactors in Perilla frutescens: NADP+ [Sato-Masumoto 2014]
Function in Perilla frutescens: evolution (GeDH gene expression in C-, PA-, PK-, and PP-type Perilla) [Sato-Masumoto 2014]; metabolism (the enzyme geraniol dehydrogenase is involved in the biosynthetic pathway from geranyl diphosphate to citral, the main compound of citral-type perilla essential oil) [Sato-Masumoto 2014]; physiological function (two types of alcohol dehydrogenases, an aldo-keto reductase (AKR) and a geraniol dehydrogenase (GeDH), are thought to participate in the biosynthesis of perilla essential oil components, such as citral and perillaldehyde) [Sato-Masumoto 2014]
Source tissue in Perilla frutescens: leaf [Sato-Masumoto 2014]
pH optimum in Perilla frutescens: 7 (assay at) [Sato-Masumoto 2014]
Temperature optimum in Perilla frutescens: 30 °C (assay at) [Sato-Masumoto 2014]
Cloning in Perilla frutescens: DNA and amino acid sequence determination, comparison, and analysis, semi-quantitative RT-PCR enzyme expression analysis [Sato-Masumoto 2014]
Names used in Perilla frutescens: GeDH [Sato-Masumoto 2014]

References:
[Potty 1970] Potty, V.H.; Bruemmer, J.H. Oxidation of geraniol by enzyme system from orange (1970), Phytochemistry, 9, 1003-1007.
[Sangwan 1993] Sangwan, R.S.; Singh-Sangwan, N.; Luthra, R. Metabolism of acyclic monoterpenes: partial purification and properties of geraniol dehydrogenase from lemongrass (Cymbopogon flexuosus Stapf.) leaves (1993), J. Plant Physiol., 142, 129-134.
[Sekiwa-Iijima 2001] Sekiwa-Iijima, Y.; Aizawa, Y.; Kubota, K. Geraniol dehydrogenase activity related to aroma formation in ginger (Zingiber officinale Roscoe) (2001), J. Agric. Food Chem., 49, 5902-5906.
[Singh 1990] Singh, N.; Luthra, R.; Sangwan, R.S. Oxidative pathways and essential oil biosynthesis in the developing Cymbopogon flexuosus leaf (1990), Plant Physiol. Biochem., 28, 703-710.
[Iijima 2006] Iijima, Y.; Wang, G.; Fridman, E.; Pichersky, E. Analysis of the enzymatic formation of citral in the glands of sweet basil (2006), Arch. Biochem. Biophys., 448, 141-149.
[Noge 2008] Noge, K.; Kato, M.; Mori, N.; Kataoka, M.; Tanaka, C.; Yamasue, Y.; Nishida, R.; Kuwahara, Y. Geraniol dehydrogenase, the key enzyme in biosynthesis of the alarm pheromone, from the astigmatid mite Carpoglyphus lactis (Acari: Carpoglyphidae) (2008), FEBS J., 275, 2807-2817.
[Hassan 2012] Hassan, M.; Maarof, N.D.; Ali, Z.M.; Noor, N.M.; Othman, R.; Mori, N. Monoterpene alcohol metabolism: identification, purification, and characterization of two geraniol dehydrogenase isoenzymes from Polygonum minus leaves (2012), Biosci. Biotechnol. Biochem., 76, 1463-1470.
[Yamaguchi 2010] Yamaguchi, K.; Kato, T.; Noma, S.; Igura, N.; Shimoda, M. The effects of high hydrostatic pressure treatment on the flavor and color of grated ginger (2010), Biosci. Biotechnol. Biochem., 74, 1981-1986.
[Zhou 2014] Zhou, J.; Wang, C.; Yoon, S.; Jang, H.; Choi, E.; Kim, S. Engineering Escherichia coli for selective geraniol production with minimized endogenous dehydrogenation (2014), J. Biotechnol., 169, 42-50.
[Sato-Masumoto 2014] Sato-Masumoto, N.; Ito, M. Two types of alcohol dehydrogenase from Perilla can form citral and perillaldehyde (2014), Phytochemistry, 104, 12-20.
[Iijima 2014] Iijima, Y.; Koeduka, T.; Suzuki, H.; Kubota, K. Biosynthesis of geranial, a potent aroma compound in ginger rhizome (Zingiber officinale): molecular cloning and characterization of geraniol dehydrogenase (2014), Plant Biotechnol., 31, 525-534.